Left side:
- (13S)-hydroperoxy-(9Z,11E)-octadecadienoate [13(S)-HPODE(1−)]: CHEBI:57466; formula C18H31O4, charge -1; SMILES CCCCC[C@@H](/C=C/C=C\CCCCCCCC(=O)[O-])OO
Right side:
- 11-hydroxy-(12S,13S)-epoxy-(9Z)-octadecenoate [11-hydroxy-(12S,13S)-epoxy-(9Z)-octadecenoate(1−)]: CHEBI:132064; formula C18H31O4, charge -1; SMILES CCCCC[C@@H]1O[C@H]1C(O)/C=C\CCCCCCCC(=O)[O-]
Reaction SMILES (left to right): CCCCC[C@@H](/C=C/C=C\CCCCCCCC(=O)[O-])OO>>CCCCC[C@@H]1O[C@H]1C(O)/C=C\CCCCCCCC(=O)[O-]
Status: approved, chemically balanced.

Enzymes curated in Swiss-Prot (3 proteins, 3 organisms):
- Homo sapiens (Human): ALOXE3, Hydroperoxide isomerase ALOXE3 (Q9BYJ1; physiological direction left-to-right; experimental; PMID:20923767)
- Mus musculus (Mouse): Aloxe3, Hydroperoxide isomerase ALOXE3 (Q9WV07; physiological direction left-to-right; by similarity)
- Rattus norvegicus (Rat): Aloxe3, Hydroperoxide isomerase ALOXE3 (D3ZKX9; physiological direction left-to-right; by similarity)

Literature: PMID:20923767

These participants make up RHEA:50212: (13S)-hydroperoxy-(9Z,11E)-octadecadienoate = 11-hydroxy-(12S,13S)-epoxy-(9Z)-octadecenoate
